Type: protein
Organism: Homo sapiens

Targets:
- [this protein] up-regulates the activity of HRAS. PMID 24294527
- [this protein] up-regulates the activity of KRAS. PMID 24294527
- [this protein] up-regulates the activity of MRAS. PMID 24294527

Regulator: FNTA
Identifier: P49354
Protein name: Protein farnesyltransferase/geranylgeranyltransferase type-1 subunit alpha